Cellular senescence pathways affected by Tax
HTLV-1 Tax Tug-of-War: Cellular Senescence and Death or Cellular Transformation. Marcia Bellon, et al. Pathogens. 2024 Jan;13(1). PMC10820833, F2

Cellular senescence pathways affected by Tax. Schematic representation of different physiological processes associated with induction of cellular senescence. While cellular division is associated with telomere shortening and replicative senescence, Tax can reactivate hTERT expression and stimulate its activity. These effects are sufficient to prevent telomere-induced foci (TIF) and activation of the DDR. Tax expression is associated with rapid cell proliferation and various metabolic stress progression, such as the production of reactive oxygen species (ROS). In turn, ROS induces DNA damage and activation of ATM/p53 response. Tax expression impairs DNA replication fork, resulting in stalling and fallout, creating an accumulation of double DNA strand breaks and activation of the DDR. Activation of the DDR can stimulate ATM/p53 or p16INK pathways, leading to irreversible cellular senescence

Possible Homo sapiens genes, matched automatically to the figure's text: ATR, ATM, SSB
